Relations of Homo sapiens ABCC10 in Comparative Toxicogenomics Database, through Pathway Commons
Pathway Commons computed the links between genes from records about chemicals. Many just mean that two genes share a chemical or a treatment in the cited papers.

ABCC10 catalyses a step that precedes the step catalysed by ABCB1 [PMID 10617675, 18433974, 19841739, 28031414]; ABCC2 [PMID 19841739, 19952419]; SOD2 [PMID 19841739, 32201199].
ABCC10 changes the state of BAX [PMID 11726273, 19841739]; BCL2 [PMID 10822281, 11726273, 19841739]; BID [PMID 11716366, 16168113, 18098270, 19841739]; BUB1B [PMID 19781537, 19841739]; CASP3 [PMID 14726646, 15492279, 15753396, 16051289, 16168113, 16170024 and 11 more]; CASP4 [PMID 19841739, 31993881]; CASP7 [PMID 14749477, 15753396, 19841739, 27664577]; CASP8 [PMID 14749477, 15492279, 16051289, 18071906, 18098270, 19841739 and 2 more]; CASP9 [PMID 14749477, 15753396, 17701358, 19841739, 24126434]; CCNB1 [PMID 14646529, 19841739]; CDC20 [PMID 19781537, 19841739]; CDK2 [PMID 14646529, 19841739]; CYCS [PMID 10516758, 19841739]; DFFA [PMID 17701358, 18098270, 19841739]; EGFR [PMID 19841739, 20726858]; ESR1 [PMID 15283693, 19841739]; IL18 [PMID 19841739, 31993881]; IL1B [PMID 19841739, 31993881]; MAP3K1 [PMID 11160861, 19841739]; MAPK8 [PMID 11160861, 19841739]; MED1 [PMID 15650019, 19841739]; NCOA1 [PMID 16819505, 19841739]; NCOA3 [PMID 15650019, 19841739]; NR1I2 [PMID 14977870, 15650019, 15864135, 16819505, 18839173, 19841739]; PARP1 [PMID 10075725, 10430095, 10502406, 11774260, 14749477, 15492279 and 13 more].
ABCC10 changes the state of PTK2 [PMID 10075725, 10430095, 10516758, 10733772, 10822281, 11716366 and 20 more]; RS1 [PMID 19841739, 21738583].
ABCC10 controls production of paclitaxel [PMID 19841739].
ABCC10 is affected by (-)-epigallocatechin 3-gallate [PMID 22079256]; 2,3,7,8-tetrachlorodibenzodioxine [PMID 20106945, 33387578]; 2-acetamidofluorene [PMID 12566991]; Docetaxel [PMID 19944135]; N,N,N',N'-tetrakis(2-pyridylmethyl)ethylenediamine [PMID 12756304]; acrylamide [PMID 32763439]; aristolochic acid A [PMID 33212167]; carbamazepine [PMID 25979313]; crocidolite asbestos [PMID 25351596]; cyclosporin A [PMID 25562108]; doxorubicin [PMID 29803840]; imatinib methanesulfonate [PMID 19841739]; methyl methanesulfonate [PMID 23649840]; nilotinib [PMID 19841739]; paclitaxel [PMID 20737486]; potassium chromate [PMID 22079256]; rifampicin [PMID 27199754]; sunitinib [PMID 31533062]; trichostatin A [PMID 12566991]; valproic acid [PMID 23179753, 25979313]; zidovudine [PMID 24292225]; zinc sulfate [PMID 12756304].